# CCR4-NOT complex, CNOT8-CNOT6-specific

Organism: Homo sapiens
Source: CORUM
Cell line: HeLa cells
Purification: coimmunoprecipitation; reverse phase chromatography
Reference: PMID 19558367

The core complex consists of 7 subunits (CNOT1, CNOT2, CNOT3, CNOT9, CNOT10, TAB182 and C2ORF29) and is associated with variable deadenylases (CNOT6, CNOT6L, CNOT7 and CNOT8) (19558367).

Subunits (9):
- CNOT8 (CCR4-NOT transcription complex subunit 8): CCR4-NOT transcription complex subunit 8
- CNOT9 (CCR4-NOT transcription complex subunit 9): CCR4-NOT transcription complex subunit 9
- CNOT12 (CCR4-NOT transcription complex subunit 12): 182 kDa tankyrase-1-binding protein
- CNOT6 (CCR4-NOT transcription complex subunit 6): CCR4-NOT transcription complex subunit 6
- CNOT2 (CCR4-NOT transcription complex subunit 2): CCR4-NOT transcription complex subunit 2
- CNOT11 (CCR4-NOT transcription complex subunit 11): CCR4-NOT transcription complex subunit 11
- CNOT3 (CCR4-NOT transcription complex subunit 3): CCR4-NOT transcription complex subunit 3
- CNOT1 (CCR4-NOT transcription complex subunit 1): CCR4-NOT transcription complex subunit 1
- CNOT10 (CCR4-NOT transcription complex subunit 10): CCR4-NOT transcription complex subunit 10

Synonyms: CCR4-NOT deadenylase CNOT8-CNOT6 complex
Functions: nuclear-transcribed mRNA catabolic process, deadenylation-dependent decay; nuclear-transcribed mRNA poly(A) tail shortening; RNA binding; regulation of DNA-templated transcription; CCR4-NOT complex
